Mycotoxin biosynthesis in Epichloe festucae (strain Fl1)

Class: Mycotoxin biosynthesis

Member: Geranylgeranyl pyrophosphate synthase ltmG, gene ltmG, UniProt Q56RZ3, EC 2.5.1.-, 2.5.1.1, 2.5.1.29, 2.5.1.10
  isopentenyl diphosphate + dimethylallyl diphosphate = (2E)-geranyl diphosphate + diphosphate [RHEA:22408]
  isopentenyl diphosphate + (2E)-geranyl diphosphate = (2E,6E)-farnesyl diphosphate + diphosphate [RHEA:19361]
  isopentenyl diphosphate + (2E,6E)-farnesyl diphosphate = (2E,6E,10E)-geranylgeranyl diphosphate + diphosphate [RHEA:17653]
  Cofactors: Mg(2+)
  Function: Geranylgeranyl pyrophosphate synthase; part of the gene cluster that mediates the biosynthesis of lolitrems, indole-diterpene mycotoxins that are potent tremorgens in mammals, and are synthesized by clavicipitaceous fungal endophytes in association with their grass hosts (PubMed:15991026, PubMed:16765617, PubMed:22750140). The geranylgeranyl diphosphate (GGPP) synthase ltmG is proposed to catalyze the first step in lolitrem biosynthesis. LtmG catalyzes a series of iterative condensations of isopentenyl diphosphate (IPP) with dimethylallyl diphosphate (DMAPP), geranyl diphosphate (GPP), and farnesyl diphosphate (FPP), to form GGPP (PubMed:15991026, PubMed:16765617). Condensation of indole-3-glycerol phosphate with GGPP by the prenyltransferase idtC then forms 3-geranylgeranylindole (3-GGI). The FAD-dependent monooxygenase ltmM performs epoxidation of 3-GGI to yield 13,14-epoxy-3-GGI. The terpene cyclase ltmB then produces emindole SB via cyclization of 13,14-epoxy-3-GGI which is further epoxidated by ltmM to yield 30,40-epoxyemindole SB. The terpene cyclase ltmS then catalyzes tetrahydropyran (THP) ring formation to form paspaline. The cytochrome P450 monooxygenases ltmQ and ltmP can sequentially oxidize paspaline to terpendole E and terpendole F. Alternatively, ltmP converts paspaline to an intermediate which is oxidized by ltmQ to terpendole F. LtmF, ltmK, ltmE and ltmJ appear to be unique to the epichloe endophytes. The prenyltransferase ltmF is involved in the 27-hydroxyl-O-prenylation. The cytochrome P450 monooxygenase ltmK is required for the oxidative acetal ring formation. The multi-functional prenyltransferase ltmE is required for C20- and C21-prenylations of the indole ring of paspalanes and acts together with the cytochrome P450 monooxygenase ltmJ to yield lolitremanes by multiple oxidations and ring closures. The stereoisomer pairs of lolitriol and lolitrem N or lolitrem B and lolitrem F may be attributed to variations in the way in which ring closure can occur under the action of ltmJ. While the major product of this pathway is lolitrem B, the prenyl transferases and cytochrome P450 monooxygenases identified in this pathway have a remarkable versatility in their regio- and stereo-specificities to generate a diverse range of metabolites that are products of a metabolic grid rather than a linear pathway (Probable).
  Evidence for the pathway: curator inference (PMID:15991026)
Member: Cytochrome P450 monooxygenase ltmK, gene ltmK, UniProt Q56RZ1, EC 1.-.-.-
  Cofactors: heme
  Location: Membrane; Single-pass membrane protein
  Function: Cytochrome P450 monooxygenase; part of the gene clusters that mediates the biosynthesis of lolitrems, indole-diterpene mycotoxins that are potent tremorgens in mammals, and are synthesized by clavicipitaceous fungal endophytes in association with their grass hosts (PubMed:15991026, PubMed:16765617, PubMed:22750140). LtmK appears to be unique to the epichloe endophytes and is required for the oxidative acetal ring formation (PubMed:22750140). The geranylgeranyl diphosphate (GGPP) synthase ltmG is proposed to catalyze the first step in lolitrem biosynthesis. LtmG catalyzes a series of iterative condensations of isopentenyl diphosphate (IPP) with dimethylallyl diphosphate (DMAPP), geranyl diphosphate (GPP), and farnesyl diphosphate (FPP), to form GGPP. Condensation of indole-3-glycerol phosphate with GGPP by the prenyltransferase idtC then forms 3-geranylgeranylindole (3-GGI). The FAD-dependent monooxygenase ltmM performs epoxidation of 3-GGI to yield 13,14-epoxy-3-GGI. The terpene cyclase ltmB then produces emindole SB via cyclization of 13,14-epoxy-3-GGI which is further epoxidated by ltmM to yield 30,40-epoxyemindole SB. The terpene cyclase ltmS then catalyzes tetrahydropyran (THP) ring formation to form paspaline. The cytochrome P450 monooxygenases ltmQ and ltmP can sequentially oxidize paspaline to terpendole E and terpendole F. Alternatively, ltmP converts paspaline to an intermediate which is oxidized by ltmQ to terpendole F. LtmF, ltmK, ltmE and ltmJ appear to be unique to the epichloe endophytes. The prenyltransferase ltmF is involved in the 27-hydroxyl-O-prenylation. The cytochrome P450 monooxygenase ltmK is required for the oxidative acetal ring formation. The multi-functional prenyltransferase ltmE is required for C20- and C21-prenylations of the indole ring of paspalanes and acts together with the cytochrome P450 monooxygenase ltmJ to yield lolitremanes by multiple oxidations and ring closures. The stereoisomer pairs of lolitriol and lolitrem N or lolitrem B and lolitrem F may be attributed to variations in the way in which ring closure can occur under the action of ltmJ. While the major product of this pathway is lolitrem B, the prenyl transferases and cytochrome P450 monooxygenases identified in this pathway have a remarkable versatility in their regio- and stereo-specificities to generate a diverse range of metabolites that are products of a metabolic grid rather than a linear pathway (Probable).
  Evidence for the pathway: experimental (PMID:22750140)
Member: FAD-dependent monooxygenase ltmM, gene ltmM, UniProt Q56RZ2, EC 1.-.-.-
  Cofactors: FAD
  Location: Membrane; Multi-pass membrane protein
  Function: FAD-dependent monooxygenase; part of the gene cluster that mediates the biosynthesis of lolitrems, indole-diterpene mycotoxins that are potent tremorgens in mammals, and are synthesized by clavicipitaceous fungal endophytes in association with their grass hosts (PubMed:15991026, PubMed:16765617). Within the pathway, ltmM catalyzes two epodixation steps, the first one converting 3-geranylgeranylindole (3-GGI) into 13,14-epoxy-3-GGI and the second one converting emindole SB into 30,40-epoxyemindole SB (PubMed:16765617). The geranylgeranyl diphosphate (GGPP) synthase ltmG is proposed to catalyze the first step in lolitrem biosynthesis. LtmG catalyzes a series of iterative condensations of isopentenyl diphosphate (IPP) with dimethylallyl diphosphate (DMAPP), geranyl diphosphate (GPP), and farnesyl diphosphate (FPP), to form GGPP. Condensation of indole-3-glycerol phosphate with GGPP by the prenyltransferase idtC then forms 3-geranylgeranylindole (3-GGI). The FAD-dependent monooxygenase ltmM performs epoxidation of 3-GGI to yield 13,14-epoxy-3-GGI. The terpene cyclase ltmB then produces emindole SB via cyclization of 13,14-epoxy-3-GGI which is further epoxidated by ltmM to yield 30,40-epoxyemindole SB. The terpene cyclase ltmS then catalyzes tetrahydropyran (THP) ring formation to form paspaline. The cytochrome P450 monooxygenases ltmQ and ltmP can sequentially oxidize paspaline to terpendole E and terpendole F. Alternatively, ltmP converts paspaline to an intermediate which is oxidized by ltmQ to terpendole F. LtmF, ltmK, ltmE and ltmJ appear to be unique to the epichloe endophytes. The prenyltransferase ltmF is involved in the 27-hydroxyl-O-prenylation. The cytochrome P450 monooxygenase ltmK is required for the oxidative acetal ring formation. The multi-functional prenyltransferase ltmE is required for C20- and C21-prenylations of the indole ring of paspalanes and acts together with the cytochrome P450 monooxygenase ltmJ to yield lolitremanes by multiple oxidations and ring closures. The stereoisomer pairs of lolitriol and lolitrem N or lolitrem B and lolitrem F may be attributed to variations in the way in which ring closure can occur under the action of ltmJ. While the major product of this pathway is lolitrem B, the prenyl transferases and cytochrome P450 monooxygenases identified in this pathway have a remarkable versatility in their regio- and stereo-specificities to generate a diverse range of metabolites that are products of a metabolic grid rather than a linear pathway (Probable).
  Evidence for the pathway: experimental (PMID:15991026, PMID:16765617)
Member: Terpene cyclase ltmS, gene ltmS, UniProt J7FJH0, EC 5.4.99.-
  Location: Membrane; Multi-pass membrane protein
  Function: Terpene cyclase; part of the gene cluster that mediates the biosynthesis of lolitrems, indole-diterpene mycotoxins that are potent tremorgens in mammals, and are synthesized by clavicipitaceous fungal endophytes in association with their grass hosts (PubMed:15991026, PubMed:16765617, PubMed:23468653, PubMed:40308950). Within the pathway, ltmS catalyzes tetrahydropyran (THP) ring formation and converts the 30,40-epoxyemindole SB intermediate into paspaline (PubMed:40308950). The geranylgeranyl diphosphate (GGPP) synthase ltmG is proposed to catalyze the first step in lolitrem biosynthesis. LtmG catalyzes a series of iterative condensations of isopentenyl diphosphate (IPP) with dimethylallyl diphosphate (DMAPP), geranyl diphosphate (GPP), and farnesyl diphosphate (FPP), to form GGPP. Condensation of indole-3-glycerol phosphate with GGPP by the prenyltransferase idtC then forms 3-geranylgeranylindole (3-GGI). The FAD-dependent monooxygenase ltmM performs epoxidation of 3-GGI to yield 13,14-epoxy-3-GGI. The terpene cyclase ltmB then produces emindole SB via cyclization of 13,14-epoxy-3-GGI which is further epoxidated by ltmM to yield 30,40-epoxyemindole SB. The terpene cyclase ltmS then catalyzes tetrahydropyran (THP) ring formation to form paspaline. The cytochrome P450 monooxygenases ltmQ and ltmP can sequentially oxidize paspaline to terpendole E and terpendole F. Alternatively, ltmP converts paspaline to an intermediate which is oxidized by ltmQ to terpendole F. LtmF, ltmK, ltmE and ltmJ appear to be unique to the epichloe endophytes. The prenyltransferase ltmF is involved in the 27-hydroxyl-O-prenylation. The cytochrome P450 monooxygenase ltmK is required for the oxidative acetal ring formation. The multi-functional prenyltransferase ltmE is required for C20- and C21-prenylations of the indole ring of paspalanes and acts together with the cytochrome P450 monooxygenase ltmJ to yield lolitremanes by multiple oxidations and ring closures. The stereoisomer pairs of lolitriol and lolitrem N or lolitrem B and lolitrem F may be attributed to variations in the way in which ring closure can occur under the action of ltmJ. While the major product of this pathway is lolitrem B, the prenyl transferases and cytochrome P450 monooxygenases identified in this pathway have a remarkable versatility in their regio- and stereo-specificities to generate a diverse range of metabolites that are products of a metabolic grid rather than a linear pathway (Probable).
  Evidence for the pathway: experimental (PMID:40308950)
Member: Ribosomally synthesized cyclic peptide phomopsin precursor gigA, gene nc25, UniProt B2CJ57
  Function: Ribosomally synthesized cyclic peptide phomopsin precursor; part of the gene cluster that mediates the biosynthesis of the epichloecyclins, a group of nonapeptides, with a likely cyclic structure and dimethylation of the conserved lysine (PubMed:26519220). The gigA translated product contains 4 repeated peptide embedding the nonapeptide Ile-Asn-Phe-Lys-Ile-Pro-Tyr-Thr-Gly in repeats 1 and 2, Ile-Gly-Phe-Lys-Leu-Pro-Tyr-Arg-Gly in repeat 3, and Pro-Asn-Phe-Lys-Met-Pro-Tyr-Arg-Gly in repeat 4 that are converted into epichloecyclins B, C and A, respectively (PubMed:26519220). Moreover, removal of the last Gly residue in epichloecyclins B and C leads to epichloecyclins D and E, respectively (PubMed:26519220).
  Evidence for the pathway: experimental (PMID:26519220)
